Pathway figure: Biosynthesis pathway for gangliosides
Paper: How Do Gangliosides Regulate RTKs Signaling?. Sylvain Julien, et al. Cells. 2013 Dec;2(4):751-767. PMC3972652, F1
Automatic matches of the figure's words to Homo sapiens gene names (unchecked): B4GALT6, ST8SIA1, B3GALT4, GATC, GAL

Caption: Biosynthesis pathway for gangliosides. Gangliosides are synthesized by the stepwise addition of monosaccharides to ceramide. The sequential action of ST3Gal V (GM3 synthase), ST8Sia I (GD3 synthase), and ST8Sia V (GT3 synthase) leads to the biosythesis of the precursors of a-, b-, and c-series gangliosides, respectively. The 0-series gangliosides are directly synthesized from lactosylceramide. The code names of gangliosides are according to Svennerholm [].
